One subsystem of Oliveira2022 - GSM Model of the Xylella fastidiosa’s_iMS508 (BioModels MODEL2205020002), a genome-scale metabolic model of Xylella fastidiosa: 1 reaction and 1 gene.

1. beta-D-Galactosyl-(1->4)-beta-D-glucosyl-(1<->1)-ceramide+H2O=>beta-D-Glucosyl-(1<->1)-ceramide+D-Galactose, EC 3.2.1.23
   beta-D-Galactosyl-(1->4)-beta-D-glucosyl-(1<->1)-ceramide + H2O => beta-D-Glucosyl-(1<->1)-ceramide + D-Galactose  (cytoplasmic)
   Genes: B9J09_RS10295
   KEGG R03355

Subsystem: Sphingolipid metabolism